MNXR155270: CDP-choline: diacylglycerol choline phosphotransferase (18:1(9Z)/18:1(9Z))

Reaction: Phosphatidylcholine(18:1(9Z)/18:1(9Z)) (MNXM1093776) + CMP (MNXM1103302) = CDP-choline (MNXM1103046) + 1,2-Diacyl-sn-glycerol (dioctadec-9-enoyl, n-C18 1) (MNXM147348)
Not balanced or not checked.
Compounds:
- Phosphatidylcholine(18:1(9Z)/18:1(9Z)) (MNXM1093776; biggM:pc181_9)
- CMP (MNXM1103302; chebi:60377), C9H12N3O8P, charge -2, SMILES NC1=NC(=O)N([C@@H]2O[C@H](COP(=O)([O-])[O-])[C@@H](O)[C@H]2O)C=C1
- CDP-choline (MNXM1103046; chebi:58779), C14H25N4O11P2, charge -1, SMILES C[N+](C)(C)CCOP(=O)([O-])OP(=O)([O-])OC[C@H]1O[C@@H](N2C=CC(N)=NC2=O)[C@H](O)[C@@H]1O
- 1,2-Diacyl-sn-glycerol (dioctadec-9-enoyl, n-C18 1) (MNXM147348; biggM:12dgr181_9)

The same reaction in each source database:
- BiGG CHOPT_OLE_OLE_c (CDP-choline: diacylglycerol choline phosphotransferase (18:1(9Z)/18:1(9Z))): CMP C9H12N3O8P + H+ + Phosphatidylcholine(18:1(9Z)/18:1(9Z)) = CDPcholine C14H25N4O11P2 + 1,2-Diacyl-sn-glycerol (dioctadec-9-enoyl, n-C18 1)
